DUMP biosynthesis in Cellvibrio japonicus (strain Ueda107) (Pseudomonas fluorescens subsp. cellulosa)

Class: Pyrimidine metabolism

Sub-pathway: dUMP from dCTP (dUTP route)
Step 1 of 2: dCTP deaminase, gene dcd (CJA_1625), UniProt B3PEB5, EC 3.5.4.13
  dCTP + H2O + H(+) = dUTP + NH4(+) [RHEA:22680]
  Function: Catalyzes the deamination of dCTP to dUTP.
  Evidence for the pathway: by sequence model
